safingol
Mus musculus, Comparative Toxicogenomics Database, MeSH C005682

Effects on cell and tissue processes:
- [1,3-butadiene affects glycosphingolipid metabolic process] which results in decreased abundance of safingol, in Lung (PMID 34648870)
- [[Benzo(a)pyrene co-treated with 4-(N-methyl-N-nitrosamino)-1-(3-pyridyl)-1-butanone] affects metabolic process] which affects the abundance of safingol, in Feces (PMID 33939976)
- [aristolochic acid I affects regulation of primary metabolic process] which affects the abundance of safingol, in Testis (PMID 31009690)
- [diosbulbin B results in increased response to chemical] which results in increased abundance of safingol, in Liver (PMID 32148032)
- [bisphenol F affects sphingosine metabolic process] which results in increased abundance of safingol, in Liver (PMID 38685157)
